pathway: Nitrogen Metabolism

ModelSEED model template for human. Each reaction is followed by the functional roles that bring it into a model.

H2O + Acetamide => NH3 + Acetate (rxn00231; conditional)
  requires: Aliphatic amidase amiE (EC 3.5.1.4)
ATP + NH3 + Undecaprenyl-diphospho-N-acetylmuramoyl-(N-acetylglucosamine)-L-alanyl-D-glutamyl-L-lysyl-D-alanyl-D-alanine => ADP + Phosphate + H+ + Undecaprenyl-diphospho-N-acetylmuramoyl-(N-acetylglucosamine)-L-alanyl-D-glutaminyl-L-lysyl-D-alanyl-D-alanine (rxn03406; conditional)
  requires: Glutamine synthetase type I (EC 6.3.1.2)
ATP + NH3 + Undecaprenyl-diphospho-N-acetylmuramoyl--N-acetylglucosamine-L-ala-D-glu-meso-2-6-diaminopimeloyl-D-ala-D-ala => ADP + Phosphate + H+ + Undecaprenyl-diphospho-N-acetylmuramoyl-(N-acetylglucosamine)-L-alanyl-D-glutaminyl-meso-2,6-diaminopimeloyl-D-alanyl-D-alanine (rxn03409; conditional)
  requires: Glutamine synthetase type I (EC 6.3.1.2)
H2O + Cyanate => Carbamate (rxn05063; conditional)
  requires: Cyanate hydratase (EC 4.2.1.104)
NH3 [outside] <=> NH3 [inside] (rxn05466; conditional)
  requires: Ammonium transporter
Quinol + 2 NO <=> H2O + Chinone + Nitrous oxide (rxn11932; conditional)
  requires: Nitric-oxide reductase (EC 1.7.99.7), quinol-dependent
NADH + H+ + Nitrous oxide => H2O + NAD + N2 (rxn11937; conditional)
  requires: Nitrous-oxide reductase (EC 1.7.99.6)
H+ [outside] + Nitrite [outside] <=> H+ [inside] + Nitrite [inside] (rxn05625; conditional)
  requires: formate/nitrite transporter family protein OR Nitrate/nitrite transporter OR Formate/nitrite family of transporters
H+ [outside] + Nitrate [outside] <=> H+ [inside] + Nitrate [inside] (rxn05627; conditional)
  requires: Nitrate/nitrite transporter
Urea [outside] <=> Urea [inside] (rxn05667; conditional)
  requires: Eukaryotic-type low-affinity urea transporter OR Urea channel UreI